transcription initiation factor TFIID subunit 1
KEGG ortholog K03125
Symbol: TAF1
EC: 2.3.1.48, 2.7.11.1

Pathways
- Basal transcription factors (map03022)

Diseases
- X-linked syndromic intellectual developmental disorder (H00658)
- Primary dystonia (H00831)

Functional classification
- KEGG Orthology (KO) > Brite Hierarchies > Protein families: metabolism > Protein kinases
- KEGG Orthology (KO) > Brite Hierarchies > Protein families: genetic information processing > Transcription machinery
- KEGG Orthology (KO) > Brite Hierarchies > Protein families: genetic information processing > Chromosome and associated proteins
- Enzymes > 2. Transferases > 2.3  Acyltransferases > 2.3.1  Transferring groups other than aminoacyl groups > 2.3.1.48  histone acetyltransferase
- Enzymes > 2. Transferases > 2.7  Transferring phosphorus-containing groups > 2.7.11  Protein-serine/threonine kinases > 2.7.11.1  non-specific serine/threonine protein kinase
- Protein kinases > Serine/threonine kinases: Other > TAF1 family
- Transcription machinery > Eukaryotic type > RNA polymerase II system > Basal transcription factors > TFIID
- Chromosome and associated proteins > Eukaryotic type > Histone modification proteins > HATs (histone acetyltransferases)

Genes in model organisms
- Homo sapiens (human): TAF1L, TAF1
- Mus musculus (house mouse): Taf1
- Drosophila melanogaster (fruit fly): Taf1
- Caenorhabditis elegans (nematode): taf-1
- Arabidopsis thaliana (thale cress): HAF01, HAF2
- Rattus norvegicus (rat): Taf1
- Danio rerio (zebrafish): taf1
- Oryza sativa japonica (Japanese rice): 9266475

Cross-references
- COG: COG5179 COG5076
- GO: 0016251 0004402

References
- Li HH et al. Phosphorylation on Thr-55 by TAF1 mediates degradation of p53: a role for TAF1 in cell G1 progression. Mol Cell 13:867-78 (2004) doi:10.1016/S1097-2765(04)00123-6
